RAP1GAP2: pathway-derived functional interactions
Reactome functional interaction network. Organism: Homo sapiens.

RAP1GAP2 inhibits (-) [inhibition, same complex, same reaction, shared input] YWHAB, YWHAZ.
RAP1GAP2 inhibits (-) [inhibition] RAP1GAP, SIPA1.
RAP1GAP2 is acted on by [catalysis] PRKACA, PRKACB, PRKACG, PRKG1.
RAP1GAP2 is functionally linked, without direction, to [catalysis, inhibition] RAP1A, RAP1B.